Organism: Homo sapiens

Steps in order:

Step 1. Oxidation/reduction
Pyruvic acid + TPP => CO2 + 2-(Hydroxyethyl)-thiamine diphosphate
Takes place in: cell
Enzyme or catalyst: PDHB | PDHA1 | PDHA2
Where:
  TPP = thiamine(1+) diphosphate
  2-(Hydroxyethyl)-thiamine diphosphate = 2-(1-hydroxyethyl)thiamine diphosphate
Follows, from another pathway: NAD+ + (S)-Malic acid = NADH + Pyruvic acid + CO2 ( Pyruvate metabolism ); NAD+ + (S)-Lactic acid = NADH + Pyruvic acid ( Pyruvate metabolism ); NAD+ + (R)-Lactic acid = NADH + Pyruvic acid ( Pyruvate metabolism )
Next: step 2

Step 2. Oxidation/reduction
Lipoamide + 2-(Hydroxyethyl)-thiamine diphosphate => TPP + 6-S-Acetyl-dihydro-lipoamide
Takes place in: cell
Enzyme or catalyst: PDHA2 | PDHB | PDHA1
Where:
  6-S-Acetyl-dihydro-lipoamide = S(6)-acetyldihydrolipoamide
Follows, from another pathway: NAD+ + Dihydro-lipoamide = NADH + Lipoamide ( Pyruvate metabolism )

Genes (3): PDHA1, PDHA2, PDHB

Pathway: Pyruvic acid + Enzyme N6-(lipoyl)lysine = [dihydrolipoyllysine-residue acetyltransferase] S-acetyldihydrolipoyllysine + CO2 ( Pyruvate metabolism )
INOH (Pathway Commons 12) MI0036736